Rd3 (MGI:MGI:1921273)
Organism: Mus musculus
Type: Gene Ontology causal activity model

Annotated activities:
- Rd3 acts causally upstream of or within retina development in camera-type eye [PMID 21052544]